Wnt signalling pathway.Left: the Wnt pathway is activated by the interaction between LRP5/6, Wnt and Frizzled
The clinical potential of romosozumab for the prevention of fractures in postmenopausal women with osteoporosis. Anne Sophie Koldkjær Sølling, et al. Ther Adv Musculoskelet Dis. 2018 Jun;10(5-6):105-115. PMC6009094, F1

The Wnt signalling pathway.Left: the Wnt pathway is activated by the interaction between LRP5/6, Wnt and Frizzled. Beta-catenin is released and enters the nucleus and activates transcription from Wnt target genes. Right: the Wnt pathway is inactivated due to sclerotin binding to LRP5/6 and beta-catenin is phosphorylated and degraded.Illustration courtesy of Alessandro Baliani© 2018.LRP5/6, low-density lipoprotein receptor protein 5 and 6; β-cat, beta-catenin; Axin, a scaffold protein; APC, adenomatous polyposis coli (tumor suppressor protein); GSK3β, glycogen synthase kinase 3 beta; P, phosphate; CK1α, casein kinase 1 alpha; DSH, disheveled (cytoplasmic protein).

Text mining of the figure suggests these Homo sapiens genes: APC, GSK3B, LRP6, LRP5
